Pathway figure: Ferroptosis and its role in skeletal muscle diseases
Paper: Ferroptosis and its role in skeletal muscle diseases. Ying Wang, et al. Front Mol Biosci. 2022;9:1051866. PMC9669482, F4
Automatic matches of the figure's words to Homo sapiens gene names (unchecked): SLC3A2, SLC7A11, GPX4

Caption: The role of ferroptosis in rhabdomyosarcoma. Oncogenic RAS mutants are the key mediator of RMS disease, which can block the ferroptosis of RMS cells induced by erastin and RSL3. The complex tris(5-chloro-8-quinolinolato) gallium (III) can induce ferroptosis in RMS cells by reducing GPX4 expression, thereby exerting therapeutic effects on RMS. The activation of PKC-NOX pathway can participate in the process of RMS disease by increasing the ferroptosis resistance of RMS cells. PKC, protein kinase C; NOX, NADPH oxidases; GPX4, glutathione peroxidase 4; GSH, glutathione.
